Caption: MAPK/ERK signaling pathway mutations in odontogenic tumors. BRAF p.V600E is the most common mutation in ameloblastomas, followed by KRAS (mostly p.G12R), NRAS, HRAS, and FGFR2 mutations reported in a few BRAF wild-type cases. Additionally, an EGFR mutation has also been reported in one ameloblastoma case. These less commonly reported mutations in ameloblastomas are indicated with an asterisk (*). Ameloblastic fibromas, ameloblastic fibrodentinomas, ameloblastic fibro-odontomas, ameloblastic fibrosarcoma, ameloblastic carcinomas, and clear cell odontogenic carcinoma (a single case) also carry BRAF p.V600E mutation. An NRAS mutation has also been reported in one case of ameloblastic fibrosarcoma in a mutually exclusive manner with BRAF p.V600E. Adenomatoid odontogenic tumors are characterized by frequent KRAS codon 12 (either p.G12V or p.G12R, and in a single case p.G12D) driver mutations, which occur in approximately 70% of cases. Detailed information on the studies reporting these mutations is shown in .
Paper: The Molecular Pathology of Odontogenic Tumors: Expanding the Spectrum of MAPK Pathway Driven Tumors. Letícia Martins Guimarães, et al. Front Oral Health. 2021;2:740788. PMC8757814, F2
Pathway figure: Molecular Pathology of Odontogenic Tumors: Expanding the Spectrum of MAPK Pathway Driven Tumors
